Thiamylal
KEGG drug group DG01377

Class
  Neuropsychiatric agent
  DG01837  Barbiturate sedative-hypnotics
  DG01567  GABA-A receptor agonist
  DG02030  Anesthetics
  DG02027  General anesthetics
  DG02025  Barbiturate anesthetics
  DG02027  General anesthetics
  DG02025  Barbiturate anesthetics
  DG02025  Barbiturate anesthetics

Members
  D06106  Thiamylal
  D00713  Thiamylal sodium (JP18)  <JP>
